Type: protein
Organism: Homo sapiens

Curated causal relations that act on it:
- ZNF165 (Zinc finger protein 165) represses the expression of [this protein] by transcriptional regulation.
  Evidence (PMID 26567849; Homo sapiens, breast cancer cell line): ZNF165 drives the unrestrained activation of transforming growth factor β (TGFβ) signalling by directly inactivating the expression of negative feedback pathway regulators, SMURF2, SMAD7 and [this protein].

Regulated entity: PMEPA1
Identifier: Q969W9
Protein name: Protein TMEPAI